Organism: Homo sapiens
Assembly: Heterotetramer

Components:
- INSR processed chain (Insulin receptor, UniProt P06213-PRO_0000016687), 1 copy
- INSR processed chain (Insulin receptor, UniProt P06213-PRO_0000016689), 1 copy
- IGF1R processed chain (Insulin-like growth factor 1 receptor, UniProt P08069-PRO_0000016681), 1 copy
- IGF1R processed chain (Insulin-like growth factor 1 receptor, UniProt P08069-PRO_0000016682), 1 copy

Disease: Type 2 diabetes mellitus [MONDO:0005148]: A type of diabetes mellitus that is characterized by insulin resistance or desensitization and increased blood glucose levels. This is a chronic disease that can develop gradually over the life of a patient and can be linked to both environmental factors and heredity.
EC: 2.7.10.1
Rhea reactions: RHEA:10596
PDB structures: 7S8V
hu.MAP: huMAP3_02023.1
Evidence: physical interaction evidence used in manual assertion (ECO:0000353); intact:EBI-34573159
References: PMID 35660159, PMID 26027733, PMID 25604425

Complex: INSR-IGF1R, hybrid insulin receptor complex
Complex Portal accession: CPX-16536

Complex regulates glucose homeostasis and normal human growth. Hybrid receptors are formed when one half (alpha-beta) of INSR pairs with one half (alpha-beta) of the IGF1R. The specific INSR isoform involved, either the long form (P06213-1, INSR-B which includes exon 11) or the short form (P06213-2, INSR-A which excludes exon 11) can influence the ligand-binding and activation properties of the resulting hybrid complex. Hybrids containing INSR-B are reported to be strongly activated by IGF1 (P05019), exhibit low affinity for IGF2 (P01344), and show minimal responsiveness to INS (P01308). In contrast, hybrids involving the INSR-A have been reported in some studies to respond to IGF1, IGF2, and, to a limited extent, INS. However, INS activation of hybrid receptors remains significantly weaker than that of homodimeric INSR, regardless of isoform. The extent to which isoform identity determines hybrid receptor function remains unclear, and INS binding may vary depending on cell type, receptor abundance, and experimental context. Dysregulation of insulin receptor (INSR) signalling is a well-established contributor to the pathogenesis of diabetes mellitus. In parallel, aberrant activation of the hybrid INS-IGF1R receptors has been implicated in tumourigenesis and cancer progression, as well as in the molecular mechanisms underlying neurodegenerative diseases such as Alzheimer’s disease.

Properties: INSR and IGF1R share a common structural architecture, each forming a disulfide-linked 2-alpha/2-beta chain containing tetramer, and can assemble into hybrid receptors composed of one alpha/beta hemi-receptor from INSR and one from IGF1R. The resulting hybrid complex (this complex) retains the 2-alpha/2-beta tetrameric structure, with the extracellular alpha-chains responsible for ligand binding and the beta-chains containing the intracellular kinase domains. These hybrid receptors can functionally bind INS, IGF1, and IGF2, but with distinct affinities and signalling outcomes. All three ligands are capable of interacting with both homodimeric and heterodimeric (hybrid) receptor forms. However, each ligand displays the highest biological activity when engaging its cognate homodimeric receptor, with a clear preference for binding to the receptor subunit corresponding to its native target. Notably, insulin’s activity at hybrid receptors is markedly reduced by at least one to two orders of magnitude compared to that of the IGFs. The complex binds insulin in a 2:1 or a 4:1 insulin-to-receptor ratio, although the physiological relevance of these stoichiometries remains debated.

Gene Ontology: insulin receptor activity (GO:0005009); protein tyrosine kinase activity (GO:0004713); insulin receptor complex (GO:0005899); insulin binding (GO:0043559); insulin-like growth factor binding (GO:0005520)